Genome-scale metabolic model of Staphylococcus epidermidis ATCC 12228 (BioModels MODEL2012220002): sep00626
Organism: Staphylococcus epidermidis ATCC 12228
2 reactions and 2 genes.

1. Alcohol dehydrogenase (ethanol), EC 1.1.1.1, 1.1.1.71
   Ethanol + NAD+ <=> Acetaldehyde + H+ + NADH  (cytosol)
   Genes: NP_763930.1
   Rhea 25290, 25291; KEGG R00754; MetaNetX MNXR95725, MNXR648

2. Acetaldehyde dehydrogenase (acetylating), EC 1.2.1.10
   Acetaldehyde + CoA + NAD+ <=> Acetyl-CoA + H+ + NADH  (cytosol)
   Genes: NP_764061.1
   Rhea 23288, 23289; KEGG R00228; MetaNetX MNXR95210, MNXR353

Genes: NP_764061.1, NP_763930.1